Complex: CAX1-CAX3 complex
Organism: Arabidopsis thaliana
Complex Portal accession: CPX-1326
Assembly: Heterodimer

Cation antiporter complex that facilitates influx of cations, mainly Ca(2+) ions, into the cell and proton out of the cell. Required for normal growth, ion homeostasis and the functioning of stomata. Contribute to plant defense responses. Loss of CAX1 or CAX1 and CAX3 subunits results in severe reduction in growth, including leaf tip and flower necrosis and pronounced sensitivity to exogenous Ca(2+) and other ions. This effect is more pronounced if both subunits are missing.

Gene Ontology: plant-type vacuole membrane (GO:0009705); cellular calcium ion homeostasis (GO:0006874); calcium:proton antiporter activity (GO:0015369); regulation of stomatal movement (GO:0010119); cation transport (GO:0006812); lithium ion transport (GO:0010351); calcium:proton antiporter complex (GO:0061993)

Components:
- CAX1 (Vacuolar cation/proton exchanger 1, UniProt Q39253), 1 copy
- CAX3 (Vacuolar cation/proton exchanger 3, UniProt Q93Z81), 1 copy

Ligands: calcium(2+) (CHEBI:29108); H(+) (CHEBI:15378); cadmium(2+) (CHEBI:48775); zinc(2+) (CHEBI:29105); manganese(2+) (CHEBI:29035); sodium(1+) (CHEBI:29101); lithium(1+) (CHEBI:49713)
Evidence: physical interaction evidence used in manual assertion (ECO:0000353); intact:EBI-2292448